Ripk1: innate immunity interactions
Curated in InnateDB. Organism: Mus musculus.

- Atg5 interacts with Ripk1 (physical association). anti tag coimmunoprecipitation, fibroblast, embryonic fibroblast cell line, PMID 18946037; affinity chromatography technology, PMID 18946037
- BIRC2 interacts with Ripk1 (physical association). pull down, kidney cell line, PMID 15147886
- Casp8 interacts with Ripk1 (physical association). unspecified method, macrophage, bone marrow-derived macrophage, PMID 24799678
- Complex of 3 interactors (physical association). anti bait coimmunoprecipitation, macrophage, bone marrow, PMID 25326752
- Complex of 3 interactors (physical association). anti tag coimmunoprecipitation, epithelial cell, embryonic kidney cell line, PMID 21183682
- Complex of 3 interactors (physical association). tandem affinity purification, fibroblast, embryonic fibroblast cell line, PMID 18946037
- Complex of 4 interactors (physical association). anti bait coimmunoprecipitation, fibroblast, embryonic fibroblast cell line, PMID 27321907
- Itch interacts with Ripk1 (physical association). coimmunoprecipitation, embryonic fibroblast cell line, PMID 18246070; anti bait coimmunoprecipitation, Embryonic fibroblast, PMID 21765415; affinity chromatography technology, PMID 18246070
- Optn physically interacts with Ripk1 (physical interaction). coimmunoprecipitation, embryonic fibroblast cell line, PMID 17702576
- Ripk1 interacts with Fadd (physical association). tandem affinity purification, fibroblast, embryonic fibroblast cell line, PMID 18946037; affinity chromatography technology, PMID 22037414; anti bait coimmunoprecipitation, PMID 21368763; affinity chromatography technology, PMID 18946037
- Ripk1 interacts with Map3k3 (physical association). anti tag coimmunoprecipitation, kidney cell line, PMID 14585994
- Ripk1 interacts with Ppp6c (physical association). anti bait coimmunoprecipitation, fibroblast, dermis, PMID 19955178
- Ripk1 interacts with Ripk3 (physical association). anti bait coimmunoprecipitation, PMID 19524513; anti bait coimmunoprecipitation, PMID 22922364; anti bait coimmunoprecipitation, PMID 23201684; anti bait coimmunoprecipitation, macrophage, bone marrow, PMID 25326752; anti bait coimmunoprecipitation, fibroblast, embryonic fibroblast cell line, PMID 27321907
- Ripk1 interacts with Tank (physical association). anti bait coimmunoprecipitation, fibroblast, embryo, PMID 21419663
- Ripk1 interacts with Tnfrsf1a (physical association). anti bait coimmunoprecipitation, PMID 16680093; coimmunoprecipitation, embryonic fibroblast cell line, PMID 17702576; coimmunoprecipitation, embryonic fibroblast cell line, PMID 19150425; anti bait coimmunoprecipitation, PMID 18719121; affinity chromatography technology, PMID 23602765; affinity chromatography technology, PMID 16547522
- Ripk1 interacts with Zbp1 (physical association). anti tag coimmunoprecipitation, kidney cell line, PMID 19590578
- Ripk1 physically interacts with Ikbkg (physical interaction). coimmunoprecipitation, embryonic fibroblast cell line, PMID 11479302
- Ripk1 physically interacts with Tlr4 (physical interaction). coimmunoprecipitation, macrophage, ascites, PMID 18719121
- Ripk1 physically interacts with Tnfrsf1a (physical interaction). coimmunoprecipitation, embryonic fibroblast cell line, PMID 15175328; coimmunoprecipitation, fibroblast, PMID 10795740
- Tnfaip3 interacts with Ripk1 (physical association). coimmunoprecipitation, embryonic fibroblast cell line, PMID 18246070; anti bait coimmunoprecipitation, Embryonic fibroblast, PMID 21765415; affinity chromatography technology, PMID 23602765; affinity chromatography technology, PMID 18239685; affinity chromatography technology, PMID 21765415; affinity chromatography technology, PMID 18246070
- ZBP1 interacts with Ripk1 (physical association). anti tag coimmunoprecipitation, kidney cell line, PMID 18941233